Organism: Homo sapiens
Source: DisGeNet, disease

Members (71):
AHR, AKR1B10, AKR1C2, BCL2, CASP8, CCL27, CCN2, CCR1, CD44, CD86, CLDN1, CRHR1, CTSS, CXCL14, CXCR3, CYP1A1, CYP1B1, DDIT3, DEFB1, DUSP1, FABP4, FLG, FTH1, G6PD, GCLC, GLB1, GSR, GSS, GSTP1, HDAC4, HLA-DMA, HMOX1, HSP90AA1, HSPB1, IGFBP2, IGFBP6, IL18, ING1, KIF2C, KRT10, KRT2, KRT4, LCN2, MLANA, MMP10, MMP8, NQO1, NQO2, NRG1, OSM
PI3, PIR, PRDX6, PSMD12, S100A8, SAA1, SERPINB3, SERPINB4, SLC7A11, SOD1, SOD3, STOML2, TLR4, TLR8, TNFSF9, TPSAB1, TXN, TXNRD1, UGT1A1, UGT1A6, VEGFA

Category: Contact hypersensitivity